Relations of Homo sapiens (20S)-20-hydroxypregn-4-en-3-one in HumanCyc, through Pathway Commons
These relations were computed from reaction records, so a cited paper may support only one of the underlying steps.

(20S)-20-hydroxypregn-4-en-3-one is used to produce progesterone.